# Pafolacianine
KEGG drug group DG03206

## Members
D12249  Pafolacianine (USAN/INN)
D12250  Pafolacianine sodium (USAN)  <US>

## Comment
ATC code: V04CX10
